A tailoring enzyme of natural product biosynthesis.

Cofactors: Heme, NADP, Fe
inserts an oxygen atom into the quinazolinone precursor, catalyzing the arene oxide/ring expansion to generate the 1H-oxepin scaffold

Reaction 1: ring expansion. Stereoselective formation of a 1H-oxepin ring from a quinazolinone-containing benzodiazepinedione precursor via an arene oxide intermediate.
  C[C@@H]1C(=O)N[C@@H](Cc2ccccc2)c2nc3ccccc3c(=O)n21 => C[C@@H]1C(=O)N[C@@H](Cc2ccccc2)c2nc3c(c(=O)n21)C=CC=CO3 (Conversion of the quinazolinone precursor to the 1H-oxepin intermediate) [intermediate]
  reaction SMARTS: [#6:1]/[#6@:2]1-[#7:24]2:[#6:14](:[#7:15]:[#6:16]3:[#6:21](:[#6:22]:2=[#8:23]):[#6:20]:[#6:19]:[#6:18]:[#6:17]:3)-[#6@:6](\[#6:7]-[#6:8]2:[#6:13]:[#6:12]:[#6:11]:[#6:10]:[#6:9]:2)-[#7:5]-[#6:3]-1=[#8:4]>>[#6:1]/[#6@:2]1-[#7:24]2:[#6:14](:[#7:15]:[#6:16]3-[#8]-[#6:17]=[#6:18]-[#6:19]=[#6:20]-[#6:21]:3:[#6:22]:2=[#8:23])-[#6@:6](\[#6:7]-[#6:8]2:[#6:13]:[#6:12]:[#6:11]:[#6:10]:[#6:9]:2)-[#7:5]-[#6:3]-1=[#8:4]
  EC 1.14.14
  evidence: Heterologous expression, In vitro assay, Knock-out studies; doi:10.1021/acs.orglett.1c00166

References: doi:10.1021/acs.orglett.1c00166

The enzyme is OpaB2, Cytochrome P450 enzyme (oxepinase) (MITE MITE0000373; uniprot A0A0C1E2D7, genpept KIA75687.1).